# Heat shock protein beta 

Organism: Homo sapiens

## Subunits
Heat shock protein beta-1 (HSPB1, UniProt P04792). Small heat shock protein which functions as a molecular chaperone probably maintaining denatured proteins in a folding-competent state (PubMed:10383393, PubMed:20178975). Plays a role in stress resistance and actin organization (PubMed:19166925). Through its molecular chaperone activity may regulate numerous biological processes including the phosphorylation and the axonal transport of neurofilament proteins (PubMed:23728742).
Heat shock protein beta-2 (HSPB2, UniProt Q16082). May regulate the kinase DMPK.

## Regulation
Mitogen-activated protein kinase 14 with Magnesium activates (+) Heat shock protein beta 
Mitogen-activated protein kinase kinase kinase 2 activates (+) Heat shock protein beta